MNXR204017: reaction in the MetaNetX namespace

Reaction: 4-Hydroxyvoriconazole [side 1] = 4-Hydroxyvoriconazole [side 2]
Mass and charge balanced. Transport between compartments.

The same reaction in each source database:
- VMH 4OH_VCZte: 4-Hydroxyvoriconazole [cytosol] => 4-Hydroxyvoriconazole [extracellular]
- VMH 4OH_VCZtepp: 4-Hydroxyvoriconazole [cytosol] => 4-Hydroxyvoriconazole [periplasm]
- VMH 4OH_VCZtex: 4-Hydroxyvoriconazole [extracellular] => 4-Hydroxyvoriconazole [periplasm]
